Pathway: gluconeogenesis
Organism: Salmonella choleraesuis (strain SC-B67)

Class: Carbohydrate biosynthesis

Member: Fructose-1,6-bisphosphatase class 1, gene fbp (SCH_4289), UniProt Q57GG7, EC 3.1.3.11
  beta-D-fructose 1,6-bisphosphate + H2O = beta-D-fructose 6-phosphate + phosphate [RHEA:11064]
  Cofactors: Mg(2+)
  Location: Cytoplasm
  Evidence for the pathway: by sequence model
Member: Phosphoenolpyruvate carboxykinase (ATP), gene pckA (SCH_3432), UniProt Q57IX4, EC 4.1.1.49
  oxaloacetate + ATP = phosphoenolpyruvate + ADP + CO2 [RHEA:18617]
  Cofactors: Mn(2+)
  Location: Cytoplasm
  Function: Involved in the gluconeogenesis. Catalyzes the conversion of oxaloacetate (OAA) to phosphoenolpyruvate (PEP) through direct phosphoryl transfer between the nucleoside triphosphate and OAA.
  Evidence for the pathway: by sequence model
Member: Glucose-6-phosphate isomerase, gene pgi (SCH_4100), UniProt Q57H06, EC 5.3.1.9
  alpha-D-glucose 6-phosphate = beta-D-fructose 6-phosphate [RHEA:11816]
  Location: Cytoplasm
  Evidence for the pathway: by sequence model
Member: Triosephosphate isomerase, gene tpiA (SCH_3970), UniProt Q57HD6, EC 5.3.1.1
  D-glyceraldehyde 3-phosphate = dihydroxyacetone phosphate [RHEA:18585]
  Location: Cytoplasm
  Function: Involved in the gluconeogenesis. Catalyzes stereospecifically the conversion of dihydroxyacetone phosphate (DHAP) to D-glyceraldehyde-3-phosphate (G3P).
  Evidence for the pathway: by sequence model
